Rnf151 (MGI:MGI:1914754)
Organism: Mus musculus
Type: Gene Ontology causal activity model

Other statements:
- Rnf151 (located in nucleus (part of testis)) [PMID 17662146]